Relations of Homo sapiens NDUFA6 in Comparative Toxicogenomics Database, through Pathway Commons
This database curates links between chemicals and genes. Its gene-to-gene pairs are inferred by rule, often only because both genes are linked to the same chemical, so the cited papers may not show a direct effect.

NDUFA6 has its expression controlled by PON1 [PMID 21673326].
NDUFA6 has its state changed by AQP7 [PMID 11972053, 32406909]; AQP9 [PMID 11972053, 19341753, 32406909]; AS3MT [PMID 28537708, 32406909]; CTSL [PMID 23968587, 32406909]; GSTO1 [PMID 16930657, 32406909]; PNP [PMID 12928150, 19248796, 32406909]; SLCO1B1 [PMID 16479312, 32406909].
NDUFA6 is affected by 4,4'-sulfonyldiphenol [PMID 31945527]; 5-fluorouracil [PMID 34151400]; Bisphenol B [PMID 34186270]; Lactic Acid [PMID 30851411]; aristolochic acid A [PMID 33212167]; arsenite(3-) [PMID 32406909]; atrazine [PMID 22378314, 27114639]; bisphenol A [PMID 25047013, 25181051, 32156529, 33243503]; bisphenol F [PMID 34186270]; cannabidiol [PMID 30096889]; cisplatin [PMID 27594783]; dicrotophos [PMID 28302478]; doxorubicin [PMID 29803840]; hydralazine [PMID 17183730]; lipopolysaccharide [PMID 31059760]; methylarsonous acid [PMID 24625837]; paracetamol [PMID 31059760]; perfluorooctanoic acid [PMID 26879310]; rotenone [PMID 18191903]; thapsigargin [PMID 22378314]; tunicamycin [PMID 22378314]; valproic acid [PMID 17183730, 28001369]; zidovudine [PMID 16894629].
NDUFA6 is in a complex with G3BP1.